MAPT-AS1 (Homo sapiens): relations recorded in Comparative Toxicogenomics Database

MAPT-AS1 is affected by aflatoxin B1 [PMID 30157460]; benzo[a]pyrene [PMID 30157460]; valproic acid [PMID 29154799].